Causal activity model. Organism: Danio rerio.

1. activity of col11a1a [mutant phenotype: PMID 36278545]
   is causally upstream of or within cartilage morphogenesis [mutant phenotype: PMID 36278545]

Gene products: col11a1a

Model: cartilage morphogenesis enabled by col11a1a (D.rerio)